Deactivation of photoactivated M opsin (OPN1MW) by opsin kinase GRK7 and C-arrestin (ARR3) in cone photoreceptors (Human)
Organism: Homo sapiens
Type: Gene Ontology causal activity model
Gene products: ARR3, GNAT2, GRK7, OPN1MW

Steps, upstream to downstream:
1. G protein-coupled receptor kinase activity, enabled by GRK7 [direct assay: PMID 15773913]
   input: OPN1MW [PMID 15773913]
   occurs in: photoreceptor outer segment (part of retinal cone cell) [PMID 12601058]
   part of: negative regulation of opsin-mediated signaling pathway (part of desensitization of G protein-coupled receptor signaling pathway (part of photoresponse recovery)) [PMID 15773913]
   provides input for step 2 (ARR3 protein sequestering activity) [curator inference: PMID 12601058]
2. protein sequestering activity, enabled by ARR3 [sequence similarity: GO_REF:0000024]
   input: OPN1MW [GO_REF:0000024]
   occurs in: photoreceptor outer segment (part of retinal cone cell) [GO_REF:0000024]
   part of: negative regulation of opsin-mediated signaling pathway (part of desensitization of G protein-coupled receptor signaling pathway (part of photoresponse recovery)) [PMID 37268727]
   directly negatively regulates (-) step 3 (OPN1MW G protein-coupled photoreceptor activity) [sequence similarity: GO_REF:0000024]
3. G protein-coupled photoreceptor activity, enabled by OPN1MW [direct assay: PMID 15773913]
   input: GNAT2 [GO_REF:0000024]
   occurs in: cone photoreceptor disc membrane (part of retinal cone cell) [PMID 20579627]
   part of: transducin-mediated opsin signaling pathway (part of absorption of visible light (part of visual perception)) [PMID 15773913]